Curated chemical-gene interactions, Comparative Toxicogenomics Database
Organism: Homo sapiens

The compound results in increased expression of mRNA:
- ALDH1A1, ANKRD22, APOBEC3A, ATM, ATP8B1, CCL2, CCL8, CD1C, CEP15, CXCL10, CXCL11, CXCL12, CXCL9, IDO1, IFI44L, IFIT1, IFIT3, IL4I1, NXPE3, RHOQ, RIT1, RNF125, RSAD2, SLC39A10, SPN, UBD, WDR5, XIAP, ZNF595, ZNF652 (PMID 20959327)
- IFNG, IL13, IL6, TGFB1, VEGFA (PMID 19404939)
- MMP1, TIMP1 (PMID 19561517)

The compound results in increased expression of protein:
- IFNG, IL13, IL4, TGFB1, VEGFA (PMID 19404939)
- MMP1, TIMP1 (PMID 19561517)
- NOS2 (PMID 20959327)

The compound results in increased secretion of protein:
- CCL2, CCL8, CXCL10, CXCL11 (PMID 20959327)

The compound results in increased phosphorylation of protein:
- AKT1, MAPK1, MAPK3 (PMID 19561517)

The compound affects the expression of mRNA:
- IL4 (PMID 19404939)

The compound affects the expression of protein:
- IL6 (PMID 19404939)

The compound results in increased localization of protein:
- RELA (PMID 20959327)

Interactions in context:
- 2-(4-morpholinyl)-8-phenyl-4H-1-benzopyran-4-one inhibits the reaction [the compound results in increased phosphorylation of AKT1 protein] (PMID 19561517)
- 2-(4-morpholinyl)-8-phenyl-4H-1-benzopyran-4-one inhibits the reaction [the compound results in increased phosphorylation of MAPK1 protein] (PMID 19561517)
- U 0126 inhibits the reaction [the compound results in increased phosphorylation of MAPK1 protein] (PMID 19561517)
- 2-(4-morpholinyl)-8-phenyl-4H-1-benzopyran-4-one inhibits the reaction [the compound results in increased phosphorylation of MAPK3 protein] (PMID 19561517)
- U 0126 inhibits the reaction [the compound results in increased phosphorylation of MAPK3 protein] (PMID 19561517)
- 2-(4-morpholinyl)-8-phenyl-4H-1-benzopyran-4-one inhibits the reaction [the compound results in increased expression of MMP1 protein] (PMID 19561517)
- U 0126 inhibits the reaction [the compound results in increased expression of MMP1 protein] (PMID 19561517)
- 2-(4-morpholinyl)-8-phenyl-4H-1-benzopyran-4-one promotes the reaction [the compound results in increased expression of TIMP1 protein] (PMID 19561517)
- U 0126 inhibits the reaction [the compound results in increased expression of TIMP1 protein] (PMID 19561517)

Compound: gadodiamide (MeSH C064925)
